Lysine degradation in Streptomyces coelicolor A3(2)
Subsystem of Sco-GEM, a genome-scale metabolic model of Streptomyces coelicolor A3(2). It holds 1 reaction and 4 genes.
The model file names no subsystems; reactions are grouped by the subsystem or pathway that their identifiers have in BiGG, VMH, KEGG or MetaCyc, so a group may be only a fragment of its pathway.

1. L-lysine 6-monooxygenase, EC 1.14.13.59
   L-Lysine + Nicotinamide adenine dinucleotide phosphate - reduced + O2 -> H2O + N6-hydroxy-L-lysine + Nicotinamide adenine dinucleotide phosphate  (cytoplasm)
   Genes: G_SCO0498 or G_SCO2016 or G_SCO2783 or G_SCO6434
   Rhea 23228; KEGG R00448; MetaNetX MNXR106536

Genes: G_SCO0498, G_SCO2016, G_SCO2783, G_SCO6434